NFKB1 (nuclear factor of kappa light polypeptide gene enhancer in B-cells 1)
Signalling relations curated in SPIKE. Organism: Homo sapiens.

- Member of: INfkB COMPLEX (complex); NFkB_sub_I (family)
- Upstream: CHUK activates (+) NFKB1 by phosphorylation [Haake 2009, PMID 19442713]
- Upstream: pid_m_201618_FASLG/FAS/FADD/FAF1/Caspase 10 activates (+) NFKB1. Generated from PID catalysis pid_i_200486_activator_1 and reaction (pid_i_200486) [Kreuz 2004, PMID 15289496] [Dohrman 2005, PMID 15843523]
- Upstream: pid_m_201617_CFLAR/RIP1 inhibits (-) NFKB1. Generated from PID catalysis pid_i_200486_inhibitor_1 and reaction (pid_i_200486) [Dohrman 2005, PMID 15843523] [Kreuz 2004, PMID 15289496]
- Upstream: IKK activates (+) NFKB1 by phosphorylation [Beinke 2004, PMID 15485931]
- Upstream: RSF1 inhibits (-) NFKB1 by physical interaction [Huang 2004, PMID 15242768]
- Upstream: NKRF inhibits (-) NFKB1 [Nourbakhsh 1999, PMID 10562553]
- Upstream: mir-9 inhibits (-) NFKB1 by mrna stability [Ma 2011, PMID 21502305]
- Upstream: BCL3 activates (+) NFKB1 by physical interaction [Perkins 2007, PMID 17183360]
- Upstream: IKBKB inhibits (-) the regulation of MAP3K8 by NFKB1 by phosphorylation, acting on NFKB1 [Waterfield 2004, PMID 15199157]
- Upstream: UBE2D3 activates (+) NFKB1 by ubiquitination [Orian 2000, PMID 10835356]
- Upstream: CHUK inhibits (-) NFKB1 by phosphorylation [Lang 2003, PMID 12482991]
- Upstream: IKBKB inhibits (-) NFKB1 by phosphorylation [Lang 2003, PMID 12482991]
- Upstream: ERK activates (+) NFKB1 by phosphorylation [Naor 2007, PMID 17138645]
- Upstream: NO inhibits (-) NFKB1 [Jeannin 2008, PMID 18495079]
- Upstream: NFkB activates (+) NFKB1 by transcription regulation [ten rm 1992, PMID 1740105]
- Downstream: NFKB1 activates (+) CHUK. Generated from PID catalysis pid_i_200487_activator_1 and reaction (pid_i_200487)
PID MAP
http://pid.nci.nih.gov/search/pathway_landing.shtml?pathway_id=nfkappabcanonicalpathway&pathway_name=Canonical NF-kappaB pathway&source=NCI-Nature curated&what=graphic&jpg=on&ppage=1
- Downstream: NFKB1 inhibits (-) MAP3K8 by physical interaction [Beinke 2003, PMID 12832462]
- Interacts with: HNRNPF (IP) [PMID 14743216]; VIM (IP) [PMID 14743216]; HSPA1L (IP) [PMID 14743216]; CAD (IP) [PMID 14743216]; TNIP2 [PMID 14743216, 15169888]; C1QBP (IP) [PMID 14743216]; SLC25A6 (IP) [PMID 14743216]; SLC25A5 (IP) [PMID 14743216]; HSPA9 (IP) [PMID 14743216]; RPAIN (IP) [PMID 16291755]; NCOA1 (Y2H) [PMID 9556555]; BTRC [PMID 12482991]; KPNA3 [PMID 14743216]; RUVBL1 (IP) [PMID 14743216]; TUBB (IP) [PMID 14743216]; EEF1A2 (IP) [PMID 14743216]; RELA (Y2H) [PMID 10498867, 14743216, 17145710]; RELB (Y2H) [PMID 14743216, 17145710]; HSPA1A (IP) [PMID 14743216]; REL (Y2H) [PMID 14743216, 15143182, 17145710]; RPS8 (IP) [PMID 14743216]; NR3C1 (IP) [PMID 16713569]; CKB (IP) [PMID 14743216]; PRIM1 [PMID 14743216]; PRKDC (IP) [PMID 14743216]
- Interacts with: MATR3 (IP) [PMID 14743216]; HNRNPM (IP) [PMID 14743216]; HDAC1 (Y2H) [PMID 11931769, 17145710]; CTNNB1 (IP) [PMID 19358846]; BAG2 (IP) [PMID 14743216]; RUVBL2 (IP) [PMID 14743216]; TIMM50 (IP) [PMID 14743216]; NOTCH1 (IP) [PMID 11418662, 16319921, 16713569]; IKBKG [PMID 14743216]; ACTG1 (IP) [PMID 14743216]; MAP3K8 (Y2H) [PMID 9950430, 14743216, 17145710]; DNAJA3 (IP) [PMID 14743216]; TUBB4A (IP) [PMID 14743216]; PANK2 (IP) [PMID 14743216]; KLF5 (IP) [PMID 16713569]; HSPA6 (IP) [PMID 14743216]; TUBB2B (IP) [PMID 14743216]; PDCD11 (Y2H) [PMID 14624448, 17145710]; CHUK (IP) [PMID 14743216, 16713569]; HSP90AB1 (IP) [PMID 14743216]; TUBB6 (IP) [PMID 14743216]; FBXW11 [PMID 10755617]; KPNA1 (IP) [PMID 14743216]; SFPQ (IP) [PMID 14743216]; HSP90AA1 (IP) [PMID 14743216]
- Interacts with: TNIP1 (IP) [PMID 14743216]; STUB1 (IP) [PMID 14743216]; COPB2 (IP) [PMID 14743216]; NKRF (IP) [PMID 10562553]; MEN1 (IP) [PMID 16713569, 16997566]; NONO (IP) [PMID 14743216]; NFKBIE (Y2H) [PMID 9315679, 14743216, 17145710]; NFKBIB (Y2H) [PMID 14743216, 17145710]; NFKB2 (Y2H) [PMID 14743216, 17145710]; NFKBIA (Y2H) [PMID 14743216, 17145710]; NFKB1 [PMID 12399470, 14743216]; NFKB1 [PMID 12399470, 14743216]; STAT6 [PMID 9584180]; STAT3 (IP) [PMID 16713569]; CEBPB [PMID 11160296]; AR (IP) [PMID 16713569]; HSPA5 (IP) [PMID 14743216]; TPR (IP) [PMID 14743216]; HSPA8 (IP) [PMID 14743216]; CALM3 (IP) [PMID 14743216]; CLTC (IP) [PMID 14743216]; TUBA3C (IP) [PMID 14743216]; SPAG9 (IP) [PMID 14743216]; MYL12A (IP) [PMID 14743216]; IKBKB (IP) [PMID 10469655, 16713569]
- Interacts with: LYZ (IP) [PMID 14743216]; MYL6 (IP) [PMID 14743216]; CCAR2 (IP) [PMID 14743216]; MYH10 (IP) [PMID 14743216]; BCL3 [PMID 10469655]; DSP (IP) [PMID 14743216]; BRCA1 (IP) [PMID 16713569]; DNAJA1 (IP) [PMID 14743216]; KPNA4 (IP) [PMID 14743216]; HTT (IP) [PMID 16713569]; MYH9 (IP) [PMID 14743216]; CROT [PMID 14743216]